Kinetic measurements of one enzymatic reaction
Homo sapiens: S-methyl-5'-thioadenosine phosphorylase (EC 2.4.2.28), MTAP (Q13126). Source: Purification and characterization of 5'-deoxy-5'-methylthioadenosine (MTA) phosphorylase from human liver (PMID 1903946).
  - forward direction; tissue liver; pH 7, 37 °C; concentration(unknown compound) 4.444e-08 to 1.778e-07 M s^-1, concentration(5-Methylthio-D-ribose 1-phosphate) 0.0004 M, Km(Purine) 0.00014 ± 7e-06 M

Reaction: 5-Methylthio-D-ribose 1-phosphate + Purine <-> Phosphate + 5'-Deoxy-5'-(methylthio)-purine-ribonucleoside (SABIO-RK)